Pathway: tRNA-queuosine biosynthesis
Organism: Cereibacter sphaeroides (strain ATCC 17029 / ATH 2.4.9) (Rhodobacter sphaeroides)

Class: tRNA modification

Member: S-adenosylmethionine:tRNA ribosyltransferase-isomerase, gene queA (Rsph17029_1617), UniProt A3PK61, EC 2.4.99.17
  7-aminomethyl-7-carbaguanosine(34) in tRNA + S-adenosyl-L-methionine = epoxyqueuosine(34) in tRNA + adenine + L-methionine + 2 H(+) [RHEA:32155]
  Location: Cytoplasm
  Function: Transfers and isomerizes the ribose moiety from AdoMet to the 7-aminomethyl group of 7-deazaguanine (preQ1-tRNA) to give epoxyqueuosine (oQ-tRNA).
  Evidence for the pathway: by sequence model
Member: Queuine tRNA-ribosyltransferase, gene tgt (Rsph17029_1495), UniProt A3PJT9, EC 2.4.2.29
  7-aminomethyl-7-carbaguanine + guanosine(34) in tRNA = 7-aminomethyl-7-carbaguanosine(34) in tRNA + guanine [RHEA:24104]
  Cofactors: Zn(2+)
  Evidence for the pathway: by sequence model
